geranylgeranyl diphosphate biosynthesis

Source: MetaCyc pathway diagram

Processes:
1. (2E,6E)-farnesyl diphosphate + IPP => GGPP + diphosphate
   catalysed by: IdsA (needs or is activated by Mn2+, Mg2+); farnesyl diphosphate synthase; geranylgeranyl pyrophosphate synthase [chloroplast]; geranylgeranyl pyrophosphate synthase [mitochondrion]; CrtE; ophiobolin F synthase; geranylgeranyl pyrophosphate synthase [endoplasmic reticulum]; geranylgeranyl diphosphate synthase; farnesyltranstransferase; fusicoccadiene synthase; fusicocca-2,10(14)-diene synthase; PaxG [peroxisome]; geranylgeranyl pyrophosphate synthase; stellata-2,6,19-triene synthase; phomopsene synthase

Identifier: PWY-5120
